Reaction: (2R,3S)-tartrate (MNXM1031) + NAD(+) (MNXM8) = NADH (MNXM10) + 2-hydroxy-3-oxosuccinate (MNXM1369023) + H(+) (MNXM1)
Mass and charge balanced.
Compounds:
- (2R,3S)-tartrate (MNXM1031; chebi:30928), C4H4O6, charge -2, SMILES O=C([O-])[C@@H](O)[C@@H](O)C(=O)[O-]
- NAD(+) (MNXM8; chebi:57540), C21H26N7O14P2, charge -1, SMILES NC(=O)C1=CC=C[N+]([C@@H]2O[C@H](COP(=O)([O-])OP(=O)([O-])OC[C@H]3O[C@@H](N4C=NC5=C4N=CN=C5N)[C@H](O)[C@@H]3O)[C@@H](O)[C@H]2O)=C1
- NADH (MNXM10; chebi:57945), C21H27N7O14P2, charge -2, SMILES NC(=O)C1=CN([C@@H]2O[C@H](COP(=O)([O-])OP(=O)([O-])OC[C@H]3O[C@@H](N4C=NC5=C4N=CN=C5N)[C@H](O)[C@@H]3O)[C@@H](O)[C@H]2O)C=CC1
- 2-hydroxy-3-oxosuccinate (MNXM1369023; chebi:58265), C4H2O6, charge -2, SMILES O=C([O-])C(=O)C(O)C(=O)[O-]
- H(+) (MNXM1; mnx:PROTON), H, charge 1, SMILES [H+]

The same reaction in each source database:
- KEGG: meso-Tartaric acid + NAD+ <=> 2-Hydroxy-3-oxosuccinate + NADH + H+
- Rhea: (2R,3S)-tartrate + NAD(+) = 2-hydroxy-3-oxosuccinate + NADH + H(+)
- SABIO-RK: NAD+ + meso-Tartrate = NADH + H+ + 2-Hydroxy-3-oxosuccinate

Names: meso-tartaric acid:NAD+ oxidoreductase; tartrate dehydrogenase
EC numbers: 1.1.1.93 (tartrate dehydrogenase)
Source identifiers: KEGG R02545, Rhea 16457, SABIO-RK 419
MetaNetX MNXR195587
